A microbial biotransformation rule
Aerobic Likelihood: Likely
EAWAG-BBD Reaction(s):
- Anthracene (c1ccc2cc3ccccc3cc2c1) + NADH + H+ + O2 => cis-1,2-Dihydroanthracene-1,2-diol (O[C@H]1C=Cc2cc3ccccc3cc2[C@H]1O) + NAD+; catalysed by naphthalene 1,2-dioxygenase (EC 1.14.12.12); reference: Dean-Ross D, Moody JD, Freeman JP, Doerge DR, Cerniglia CE. FEMS Microbiol Lett (2001) 204(1): 205-11.
- Benzene (c1ccccc1) + O2 + NADH + H+ => cis-Dihydrobenzenediol (O[C@H]1C=CC=C[C@H]1O) + NAD+; catalysed by benzene 1,2-dioxygenase (EC 1.14.12.3); reference: Zamanian M, Mason JR. Biochem J (1987) 244(3): 611-6.
- Benzo(a)pyrene (c1ccc2c(c1)cc1ccc3cccc4ccc2c1c34) + O2 + NADH + H+ => Benzo(a)pyrene-cis-11,12-dihydrodiol (O[C@H]1[C@@H](O)c2c3ccccc3cc3ccc4cccc1c4c23) + NAD+; catalysed by benzo(a)pyrene 11,12-dioxygenase (EC 1.14.12.-); reference: Moody JD, Freeman JP, Fu PP, Cerniglia CE. Appl Environ Microbiol (2004) 70(1): 340-5.
- Benzo(a)pyrene (c1ccc2c(c1)cc1ccc3cccc4ccc2c1c34) + O2 + NADH + H+ => Benzo(a)pyrene-cis-4,5-dihydrodiol (O[C@H]1[C@@H](O)c2cc3ccccc3c3ccc4cccc1c4c23) + NAD+; catalysed by benzo(a)pyrene 4,5-dioxygenase (EC 1.14.12.-); reference: Moody JD, Freeman JP, Fu PP, Cerniglia CE. Appl Environ Microbiol (2004) 70(1): 340-5.
- Benzo(a)pyrene (c1ccc2c(c1)cc1ccc3cccc4ccc2c1c34) + O2 + NADH + H+ => Benzo(a)pyrene-cis-7,8-dihydrodiol (O[C@H]1C=Cc2c(cc3ccc4cccc5ccc2c3c45)[C@H]1O) + NAD+; catalysed by benzo(a)pyrene 7,8-dioxygenase (EC 1.14.12.-); reference: Schneider J, Grosser R, Jayasimhulu K, Xue W, Warshawsky D. Appl Environ Microbiol (1996) 62(1): 13-9.
- Benzo(a)pyrene (c1ccc2c(c1)cc1ccc3cccc4ccc2c1c34) + O2 + NADH + H+ => Benzo(a)pyrene-cis-9,10-dihydrodiol (O[C@H]1C=Cc2cc3ccc4cccc5ccc(c2[C@H]1O)c3c45) + NAD+; catalysed by naphthalene 1,2-dioxygenase (EC 1.14.12.12); reference: Jouanneau Y, Meyer C, Jakoncic J, Stojanoff V, Gaillard J. Biochemistry (2006) 45(40): 12380-91.
- p-Cumate (CC(C)c1ccc(cc1)C([O-])=O) + NADH + H+ + O2 => cis-2,3-Dihydroxy-2,3-dihydro-p-cumate (CC(C)C1=CC=C([C@@H](O)[C@H]1O)C([O-])=O) + NAD+; catalysed by p-cumate 2,3-dioxygenase (EC 1.14.12.-); reference: Eaton RW. J Bacteriol (1996) 178(5): 1351-62.
- Dibenzothiophene (c1ccc2c(c1)sc1ccccc21) + NADH + O2 + H+ => cis-1,2-Dihydroxy-1,2-dihydrodibenzothiophene (O[C@H]1C=Cc2sc3ccccc3c2[C@H]1O) + NAD+; catalysed by naphthalene 1,2-dioxygenase (EC 1.14.12.12); reference: Denome SA, Stanley DC, Olson ES, Young KD. J Bacteriol (1993) 175(21): 6890-901.
- 1,4-Dichlorobenzene (Clc1ccc(Cl)cc1) + O2 + NADH + H+ => 3,6-Dichloro-cis-1,2-dihydroxycyclohexa-3,5-diene (O[C@H]1[C@@H](O)C(Cl)=CC=C1Cl) + NAD+; catalysed by chlorobenzene dioxygenase (EC 1.14.12.-); reference: Spiess E, Sommer C, Gorisch H. Appl Environ Microbiol (1995) 61(11): 3884-8.
- 2,4-Dichlorotoluene (Cc1ccc(Cl)cc1Cl) + NADH + H+ + O2 => 4,6-Dichloro-3-methyl-cis-1,2-dihydroxycyclohexa-3,5-diene (CC1=C(Cl)C=C(Cl)[C@H](O)[C@@H]1O) + NAD+; catalysed by tetrachlorobenzene dioxygenase (EC 1.14.12.-); reference: Pollmann K, Kaschabek S, Wray V, Reineke W, Pieper DH. J Bacteriol (2002) 184(19): 5261-74.
- Fluorene (C1c2ccccc2-c2ccccc12) + NADH + O2 + H+ => (+)-(3S,4R)-cis-3,4-Dihydroxy-3,4-dihydrofluorene (O[C@H]1C=CC2=C([C@H]1O)c1ccccc1C2) + NAD+; catalysed by naphthalene 1,2-dioxygenase (EC 1.14.12.12); reference: Resnick SM, Gibson DT. Appl Environ Microbiol (1996) 62(11): 4073-80.
- Fluorene (C1c2ccccc2-c2ccccc12) + O2 => 1,2-Dihydroxyfluorene (Oc1ccc2-c3ccccc3Cc2c1O); catalysed by no enzyme named; rule bt0255: vic-Dihydrodihydroxyaromatic to vic-Dihydroxyaromatic; reference: Casellas M, Grifoll M, Bayona JM, Solanas AM. Appl Environ Microbiol (1997) 63(3): 819-26.
- Fluorene (C1c2ccccc2-c2ccccc12) + O2 => 3,4-Dihydroxyfluorene (Oc1ccc2Cc3ccccc3-c2c1O); catalysed by no enzyme named; rule bt0255: vic-Dihydrodihydroxyaromatic to vic-Dihydroxyaromatic; reference: Casellas M, Grifoll M, Bayona JM, Solanas AM. Appl Environ Microbiol (1997) 63(3): 819-26.
- 9-Fluorenone (O=C1c2ccccc2-c2ccccc12) + NADH + O2 + H+ => (3S,4R)-3,4-Dihydroxy-3,4-dihydro-9-fluorenone (O[C@@H]1ccc2c([C@@H]1O)-c1ccccc1C2=O) + NAD+; catalysed by 9-fluorenone dioxygenase (EC 1.14.12.-); reference: Casellas M, Grifoll M, Bayona JM, Solanas AM. Appl Environ Microbiol (1997) 63(3): 819-26.
- 2-Hydroxymethylnaphthalene (OCc1ccc2ccccc2c1) + NADH + O2 + H+ => cis-1,2-Dihydroxy-1,2-dihydro-7-hydroxymethylnaphthalene (OCc1ccc2C=C[C@H](O)[C@H](O)c2c1) + NAD+; catalysed by naphthalene 1,2-dioxygenase (EC 1.14.12.12); reference: Mahajan MC, Phale PS, Vaidyanathan CS. Arch Microbiol (1994) 161(5): 425-33.
- 2-Mercaptobenzothiazole (Sc1nc2ccccc2s1) + O2 + 2H+ + 2e- => 2-Mercaptobenzothiazole-cis-6,7-dihydrodiol (O[C@H]1C=Cc2nc(S)sc2[C@H]1O); catalysed by 2-mercaptobenzothiazole dioxygenase (EC 1.14.12.-); reference: Haroune N, Combourieu B, Besse P, Sancelme M, Kloepfer A, Reemtsma T, De Wever H, Delort AM. Appl Environ Microbiol (2004) 70(10): 6315-9.
- 3-Methyl-2-oxo-1,2-dihydroquinoline (Cc1cc2ccccc2[nH]c1=O) + O2 + H+ + NADH => cis-5,6-Dihydrodiol-3-methyl-2-oxo-1,2-dihydroquinoline (CC1=CC2=C(NC1=O)C=C[C@H](O)[C@@H]2O) + NAD+; catalysed by 2-oxo-1,2-dihydroquinoline 5,6-dioxygenase (EC 1.14.12.16); reference: Schach S, Tshisuaka B, Fetzner S, Lingens F. Eur J Biochem (1995) 232(2): 536-44.
- 1-Methylnaphthalene + NADH + O2 + H+ => cis-1,2-Dihydroxy-1,2-dihydro-8-methylnaphthalene (Cc1cccc2C=C[C@H](O)[C@H](O)c12) + NAD+; catalysed by naphthalene 1,2-dioxygenase (EC 1.14.12.12); reference: Mahajan MC, Phale PS, Vaidyanathan CS. Arch Microbiol (1994) 161(5): 425-33.
- 2-Methylnaphthalene (Cc1ccc2ccccc2c1) + NADH + O2 + H+ => cis-1,2-Dihydroxy-1,2-dihydro-7-methylnaphthalene (Cc1ccc2C=C[C@H](O)[C@H](O)c2c1) + NAD+; catalysed by naphthalene 1,2-dioxygenase (EC 1.14.12.12); reference: Mahajan MC, Phale PS, Vaidyanathan CS. Arch Microbiol (1994) 161(5): 425-33.
- Naphthalene (c1ccc2ccccc2c1) + NADH + O2 + H+ => cis-1,2-Dihydroxy-1,2-dihydronaphthalene + NAD+; catalysed by naphthalene 1,2-dioxygenase (EC 1.14.12.12); reference: Eaton RW, Chapman PJ. J Bacteriol (1992) 174(23): 7542-54.
- 1-Naphthoic acid ([O-]C(=O)c1cccc2ccccc12) + NADH + O2 + H+ => cis-1,2-Dihydroxy-1,2-dihydro-8-carboxynaphthalene (O[C@H]1C=Cc2cccc(C([O-])=O)c2[C@H]1O) + NAD+; catalysed by 1-naphthoic acid dioxygenase (EC 1.14.12.-); reference: Phale PS, Mahajan MC, Vaidyanathan CS. Arch Microbiol (1995) 163(1): 42-7.
- Phenanthrene + NADH + H+ + O2 => cis-3,4-Dihydroxy-3,4-dihydrophenanthrene (O[C@H]1C=Cc2ccc3ccccc3c2[C@H]1O) + NAD+; catalysed by phenanthrene 3,4-dioxygenase (EC 1.14.12.-); reference: Kiyohara H, Torigoe S, Kaida N, Asaki T, Iida T, Hayashi H, Takizawa N. J Bacteriol (1994) 176(8): 2439-43.
- Phenanthrene => 9,10-Phenanthrenequinone (O=C1C(=O)c2ccccc2-c2ccccc12); catalysed by no enzyme named; rule bt0002: secondary Alcohol to Ketone; rule bt0002: secondary Alcohol to Ketone; reference: Hammel KE, Gai WZ, Green B, Moen MA. Appl Environ Microbiol (1992) 58(6): 1832-8.
- Phthalate ([O-]C(=O)c1ccccc1C([O-])=O) + O2 + NADH + H+ => Phthalate 3,4-cis-dihydrodiol (OC1C=CC(C([O-])=O)=C(C1O)C([O-])=O) + NAD+; catalysed by phthalate 3,4-dioxygenase (EC 1.14.12.-); reference: Eaton RW. J Bacteriol (2001) 183(12): 3689-703.
- Phthalate ([O-]C(=O)c1ccccc1C([O-])=O) + NADH + H+ + O2 => Phthalate-4,5-cis-dihydrodiol (O[C@H]1C=C(C([O-])=O)C(=C[C@H]1O)C([O-])=O) + NAD+; catalysed by phthalate 4,5-dioxygenase (EC 1.14.12.7); reference: Ballou D, Batie C. Prog Clin Biol Res (1988) 274: 211-26.
- Pyrene (c1cc2ccc3cccc4ccc(c1)c2c34) + 2H+ + 2e- + O2 => cis-4,5-Dihydroxy-4,5-dihydropyrene (O[C@H]1[C@@H](O)c2cccc3ccc4cccc1c4c23); catalysed by pyrene dioxygenase (EC 1.14.12.-); reference: Rehmann K, Noll HP, Steinberg CE, Kettrup AA. Chemosphere (1998) 36(14): 2977-92.
- 1,2,3,4-Tetrachlorobenzene (Clc1ccc(Cl)c(Cl)c1Cl) + O2 + NAD(P)H + H+ => cis-Chlorobenzene dihydrodiol (O[C@H]1[C@@H](O)C(Cl)=C(Cl)C(Cl)=C1Cl) + NAD(P)+; catalysed by chlorobenzene dioxygenase (EC 1.14.12.-); reference: Werlen C, Kohler HP, van der Meer JR. J Biol Chem (1996) 271(8): 4009-16.
- Tetralin (C1CCc2ccccc2C1) + O2 + NADH  + H+ => cis-1,2-Dihydroxy-1,2,5,6,7,8-hexahydronaphthalene (O[C@H]1C=CC2=C(CCCC2)[C@H]1O) + NAD+; catalysed by tetralin ring-hydroxylating dioxygenase (EC 1.14.12.-); reference: Moreno-Ruiz E, Hernaez MJ, Martinez-Perez O, Santero E. J Bacteriol (2003) 185(6): 2026-30.
- 1,1,1-Trichloro-2,2-bis-(4'-chlorophenyl)ethane (DDT) (Clc1ccc(cc1)C(c1ccc(Cl)cc1)C(Cl)(Cl)Cl) + O2 + 2H+ + 2e- => cis-2,3-Dihydrodiol DDT (O[C@H]1[C@@H](O)C(=CC=C1Cl)C(c1ccc(Cl)cc1)C(Cl)(Cl)Cl); catalysed by DDT 2,3-dioxygenase (EC 1.14.12.-); reference: Nadeau LJ, Menn FM, Breen A, Sayler GS. Appl Environ Microbiol (1994) 60(1): 51-5.
- 1,2,4-Trichlorobenzene (Clc1ccc(Cl)c(Cl)c1) + NADH + H+ + O2 => 3,4,6-Trichloro-cis-1,2-dihydroxycyclohexa-3,5-diene (O[C@H]1[C@@H](O)C(Cl)=C(Cl)C=C1Cl) + NAD+; catalysed by chlorobenzene dioxygenase (EC 1.14.12.-); reference: van der Meer JR, van Neerven AR, de Vries EJ, de Vos WM, Zehnder AJ. J Bacteriol (1991) 173(1): 6-15.
- p-Xylene (Cc1ccc(C)cc1) + O2 + 2e- + 2H+ => 3,6-Dimethylcatechol (Cc1ccc(C)c(O)c1O) + 2e- + 2H+; catalysed by p-xylene dioxygenase (EC 1.14.-.-); via [3,6-Dimethylcyclohexa-3,5-diene-1,2-diol]; reference: Jang JY, Kim D, Bae HW, Choi KY, Chae JC, Zylstra GJ, Kim YM, Kim E. J Microbiol (2005) 43(4): 325-30.
Comments:
This rule is part of the ring dioxygenation super rule.
Similarities:
bt0416: vic-Dihydronaphthalene derivative --> vic-Dihydroxytetrahydronaphthalene derivative

Rule bt0367: vic-unsubstituted Aromatic -> vic-Dihydrodihydroxyaromatic.